Type: complex
Organism: Homo sapiens

Targets:
1. [this complex] up-regulates the activity of GNAS by binding. PMID 40339580
2. [this complex] up-regulates the activity of glucose (chemical) by binding. PMID 40339580
3. [this complex] up-regulates the activity of lactose (small molecule) by binding. PMID 40339580
4. [this complex] up-regulates the activity of sucrose (small molecule) by binding. PMID 40339581

Regulator: TAS1R2-TAS1R3 type 1 taste receptor complex
Identifier: SIGNOR-C720
Members: TAS1R3, TAS1R2